Genistin (cpd06022) in ModelSEED biochemistry

formula C21H20O10, charge 0, mass 432.0; SMILES O=c1c(-c2ccc(O)cc2)coc2cc(O[C@@H]3O[C@H](CO)[C@@H](O)[C@H](O)[C@H]3O)cc(O)c12; InChIKey ZCOLJUOHXJRHDI-CMWLGVBASA-N

Synonyms: 7-(beta-D-glucopyranosyloxy)-3-(4-hydroxyphenyl)-4-oxo-4H-1-benzopyran-5-olate; Genistein 7-O-beta-D-glucoside; genistein 7-O-beta-D-glucoside; genistein 7-beta-D-glucoside(1-); genistein 7-beta-glucoside(1-); genistin(1-)

KEGG C09126; ChEBI 140305

Formed in:
- UDP-glucose + Genistein <=> UDP + Genistin (rxn02099, EC 2.4.1.170)
Consumed in:
- Malonyl-CoA + Genistin <=> CoA + Malonylgenistin (rxn07571, EC 2.3.1.115)
- H2O + Genistin <=> H+ + beta-D-Glucose + Genistein (rxn56765)